NFIB
Type: protein
Organism: Homo sapiens
Identifier: O00712
Protein name: Nuclear factor 1 B-type

Targets:
- NFIB down-regulates the activity of NFIB by binding. PMID 9099724
- NFIB down-regulates the activity of NFIC by binding. PMID 9099724
- NFIB down-regulates the activity of NFIX by binding. PMID 9099724
- NFIB up-regulates the quantity of EPHA4 by transcriptional regulation. PMID 31838646
- NFIB up-regulates the quantity of EPHA5 by transcriptional regulation. PMID 31838646
- NFIB up-regulates the quantity of EPHA8 by transcriptional regulation. PMID 31838646
- NFIB up-regulates the quantity of NEUROD1 by transcriptional regulation. PMID 31838646
- NFIB up-regulates the quantity of NEUROD4 by transcriptional regulation. PMID 31838646
- NFIB up-regulates the quantity of NFIX by transcriptional regulation. PMID 29106906
- NFIB up-regulates the quantity of RBFOX3 by transcriptional regulation. PMID 31838646
- NFIB up-regulates the quantity of ROBO1 by transcriptional regulation. PMID 31838646
- NFIB up-regulates the quantity of SLIT1 by transcriptional regulation. PMID 31838646
- NFIB down-regulates the quantity of ANOS1 by transcriptional regulation. PMID 31838646
- NFIB down-regulates the quantity of ETV5 by transcriptional regulation. PMID 31838646
- NFIB represses the expression of EZH2 by transcriptional regulation (indirect). PMID 24553933
- NFIB down-regulates the quantity of FOXO6 by transcriptional regulation. PMID 31838646
- NFIB down-regulates the quantity of GAS6 by transcriptional regulation. PMID 31838646
- NFIB down-regulates the quantity of ID3 by transcriptional regulation. PMID 31838646
- NFIB down-regulates the quantity of WNT5A by transcriptional regulation. PMID 31838646